Pathway figure: Proposed metabolic pathway for lactate production from glucose in E. faecalis CBRD01
Paper: Production of lactic acid using a new homofermentative Enterococcus faecalis isolate. Mohan Raj Subramanian, et al. Microb Biotechnol. 2015 Mar;8(2):221-229. PMC4353336, F2
Text mining of the figure suggests these Homo sapiens genes: WDTC1

Caption: Proposed metabolic pathway for lactate production from glucose in E. faecalis CBRD01.
